Organism: Homo sapiens

Receptors in cell-cell communication lists:
- PLXDC1 (Plexin domain-containing protein 1): listed by ConnectomeDB2025, ICELLNET v2, LIANA consensus, NicheNet v2, connectomeDB2020; secreted ligand; PMID 25535841
- PLXDC2 (Plexin domain-containing protein 2): listed by ConnectomeDB2025, ICELLNET v2, LIANA consensus, NicheNet v2, connectomeDB2020; secreted ligand; PMID 25535841
- LRP6 (Low-density lipoprotein receptor-related protein 6): listed by CellCall (via LIANA), NicheNet v2
- PNPLA2 (Patatin-like phospholipase domain-containing protein 2): listed by ConnectomeDB2025; PMID 18191271
- WNT1 (Proto-oncogene Wnt-1): listed by OmniPath ligrecextra; inhibition
- WNT10A (Protein Wnt-10a): listed by OmniPath ligrecextra; inhibition
- WNT10B (Protein Wnt-10b): listed by OmniPath ligrecextra; inhibition
- WNT16 (Protein Wnt-16): listed by OmniPath ligrecextra; inhibition
- WNT2 (Protein Wnt-2): listed by OmniPath ligrecextra; inhibition
- WNT2B (Protein Wnt-2b): listed by OmniPath ligrecextra; inhibition
- WNT3 (Proto-oncogene Wnt-3): listed by OmniPath ligrecextra; inhibition
- WNT3A (Protein Wnt-3a): listed by OmniPath ligrecextra; inhibition
- WNT4 (Protein Wnt-4): listed by OmniPath ligrecextra; inhibition
- WNT6 (Protein Wnt-6): listed by OmniPath ligrecextra; inhibition
- WNT7A (Protein Wnt-7a): listed by OmniPath ligrecextra; inhibition
- WNT7B (Protein Wnt-7b): listed by OmniPath ligrecextra; inhibition
- WNT8A (Protein Wnt-8a): listed by OmniPath ligrecextra; inhibition
- WNT8B (Protein Wnt-8b): listed by OmniPath ligrecextra; inhibition
- WNT9A (Protein Wnt-9a): listed by OmniPath ligrecextra; inhibition
- WNT9B (Protein Wnt-9b): listed by OmniPath ligrecextra; inhibition

Ligand: SERPINF1
Protein name: Pigment epithelium-derived factor